Reaction: H+ + NADPH + O2 + Cyclohexanone <-> H2O + NADP+ + 6-Hexanolide (SABIO-RK)

Nocardia globerula: cyclohexanone monooxygenase (EC 1.14.13.22). Source: The purification and properties of cyclohexanone oxygenase from Nocardia globerula CL 1 (PMID 4144074).
  - NADPH + O2 + Cyclohexanone + H+ => H2O + 6-Hexanolide + NADP+; pH 8.4, 30 °C; Km(NADPH) 3.1e-05 M, Km(Cyclohexanone) 1.5e-06 M
Pseudomonas fluorescens: cyclohexanone monooxygenase (EC 1.14.13.22). Source: Identifying determinants of NADPH specificity in Baeyer-Villiger monooxygenases (PMID 15153101).
  - NADPH + Cyclohexanone + H+ + O2 => H2O + NADP+ + 6-Hexanolide; recombinant; pH 9, 25 °C; kcat 14 ± 0.5 s^-1, Km(NADPH) 7.3e-06 ± 1.4e-06 M, kcat/Km(NADPH) 1.9e+06 M^-1 s^-1, concentration(Cyclohexanone) 0.0001 M
  - H+ + NADPH + O2 + Cyclohexanone => 6-Hexanolide + NADP+ + H2O